Regulon: NihR regulon
Organism: Lactobacillus plantarum WCFS1
Source: RegPrecise 3
Regulator type: Transcription factor
Regulation mode: activator
Size: 6 genes in 2 operons
Method: comparative genomics reconstruction; positions are relative to the first gene's start codon
Biological process: Nickel homeostasis
Regulator family: CRP
Regulator locus tag: lp_0103
Regulog: NihR - Lactobacillaceae

Regulated operons:
- PF09861-PF00731. Site: GTATACATTTGTTAAC at -120 (score 4.8). Genes: PF09861 (lp_0104): Conserved hypothetical protein, PF09861 family; PF00731 (lp_0105): Predicted enzyme, PF00731 family.
- nihR-nikM-nikQ-nikO. Site: GTTAACAAATGTATAC at -148 (score 4.8). Genes: nihR (lp_0103): Predicted transcriptional regulator for nickel homeostasis, Crp family; nikM (lp_0102): Nickel ECF transporter, substrate-binding protein; nikQ (lp_0101): Nickel ECF transporter, transmembrane component; nikO (lp_0100): Nickel ECF transporter, ATP-binding protein.
